3-carboxy-7-(methylsulfanyl)-2-oxoheptanoate (cpd32264) in ModelSEED biochemistry

formula C9H12O5S, charge -2, mass 232.251; SMILES CSCCCCC(C(=O)[O-])C(=O)C(=O)[O-]; InChIKey XXJZWLKRFPCKLB-UHFFFAOYSA-L

Synonyms: 3-carboxy-7-(methylthio)-2-oxoheptanoate

MetaCyc CPD-19490

Formed in:
- NAD + 3-(4'-Methylthio)butylmalate <=> NADH + H+ + 3-carboxy-7-(methylsulfanyl)-2-oxoheptanoate (rxn45159)
Consumed in:
- H+ + 3-carboxy-7-(methylsulfanyl)-2-oxoheptanoate => CO2 + 2-Oxo-7-methylthioheptanoic acid (rxn41309)